(N-5-(4-nitrobenzofurazan-7-yl)lysyl(8))cyclosporine
Rattus norvegicus, Comparative Toxicogenomics Database, MeSH C091682

Interactions in context:
- 2-chloro-5-nitrobenzanilide inhibits the reaction [ammonium 2,3,3,3-tetrafluoro-2-(heptafluoropropoxy)-propanoate inhibits the reaction [ABCB1 protein results in increased transport of (N-5-(4-nitrobenzofurazan-7-yl)lysyl(8))cyclosporine]] (PMID 32212926)
- ABCB1 protein results in increased transport of (N-5-(4-nitrobenzofurazan-7-yl)lysyl(8))cyclosporine (PMID 32212926)
- ammonium 2,3,3,3-tetrafluoro-2-(heptafluoropropoxy)-propanoate inhibits the reaction [ABCB1 protein results in increased transport of (N-5-(4-nitrobenzofurazan-7-yl)lysyl(8))cyclosporine] (PMID 32212926)
- Cycloheximide inhibits the reaction [[Particulate Matter results in increased expression of and results in increased activity of ABCB1 protein] which results in increased uptake of (N-5-(4-nitrobenzofurazan-7-yl)lysyl(8))cyclosporine] (PMID 18474546)
- Cycloheximide inhibits the reaction [[Vehicle Emissions results in increased expression of and results in increased activity of ABCB1 protein] which results in increased uptake of (N-5-(4-nitrobenzofurazan-7-yl)lysyl(8))cyclosporine] (PMID 18474546)
- Dactinomycin inhibits the reaction [[Particulate Matter results in increased expression of and results in increased activity of ABCB1 protein] which results in increased uptake of (N-5-(4-nitrobenzofurazan-7-yl)lysyl(8))cyclosporine] (PMID 18474546)
- Dactinomycin inhibits the reaction [[Vehicle Emissions results in increased expression of and results in increased activity of ABCB1 protein] which results in increased uptake of (N-5-(4-nitrobenzofurazan-7-yl)lysyl(8))cyclosporine] (PMID 18474546)
- [Particulate Matter results in increased expression of and results in increased activity of ABCB1 protein] which results in increased uptake of (N-5-(4-nitrobenzofurazan-7-yl)lysyl(8))cyclosporine (PMID 18474546)
- [Vehicle Emissions results in increased expression of and results in increased activity of ABCB1 protein] which results in increased uptake of (N-5-(4-nitrobenzofurazan-7-yl)lysyl(8))cyclosporine (PMID 18474546)
